EC 1.14.11.34: 2-oxoglutarate/L-arginine monooxygenase/decarboxylase (succinate-forming) (BRENDA)
Class: Oxidoreductases > Acting on paired donors, with incorporation or reduction of molecular oxygen > With 2-oxoglutarate as one donor, and incorporation of one atom of oxygen into each donor
transferred to EC 1.14.20.7